One subsystem of iECABU_c1320, a genome-scale metabolic model of Escherichia coli ABU 83972: 19 reactions and 19 genes.

1. Aspartate kinase, EC 2.7.2.4
   L-Aspartate + ATP <=> 4-Phospho-L-aspartate + ADP  (cytosol)
   Genes: thrA or metL or lysC

2. Aspartate-semialdehyde dehydrogenase, EC 1.2.1.11
   L-Aspartate 4-semialdehyde + NADP+ + Phosphate <=> 4-Phospho-L-aspartate + H+ + NADPH  (cytosol)
   Genes: asd

3. L-allo-threonine dehydrogenase, EC 1.1.1.381
   L-Allo-threonine + NADP+ <=> L-2-Amino-3-oxobutanoate + H+ + NADPH  (cytosol)
   Genes: ydfG

4. L-2-amino-3-oxobutanoate decarboxylation (spontaneous), EC 1.1.1.381
   L-2-Amino-3-oxobutanoate + H+ => Aminoacetone + CO2  (cytosol)
   Genes: none (spontaneous)

5. Aminopropanol dehydrogenase reversible, EC 2.3.1.37, 1.1.1.75
   Aminoacetone + H+ + NADH <=> 1-Aminopropan-2-ol + NAD+  (cytosol)
   Genes: gldA

6. Homoserine dehydrogenase (NADPH), EC 1.1.1.3
   L-Homoserine + NADP+ <=> L-Aspartate 4-semialdehyde + H+ + NADPH  (cytosol)
   Genes: metL or thrA

7. Dihydrodipicolinate synthase
   L-Aspartate 4-semialdehyde + Pyruvate => 2,3-Dihydrodipicolinate + 2 H2O + H+  (cytosol)
   Genes: dapA

8. Dihydrodipicolinate reductase (NADPH), EC 1.3.1.26
   2,3-Dihydrodipicolinate + H+ + NADPH => NADP+ + 2,3,4,5-Tetrahydrodipicolinate  (cytosol)
   Genes: dapB

9. Tetrahydrodipicolinate succinylase, EC 2.3.1.117
   H2O + Succinyl-CoA + 2,3,4,5-Tetrahydrodipicolinate => CoA + N-Succinyl-2-L-amino-6-oxoheptanedioate  (cytosol)
   Genes: dapD

10. Succinyldiaminopimelate transaminase, EC 2.6.1.17
   2-Oxoglutarate + N-Succinyl-LL-2,6-diaminoheptanedioate <=> L-Glutamate + N-Succinyl-2-L-amino-6-oxoheptanedioate  (cytosol)
   Genes: argD

11. Homoserine kinase, EC 2.7.1.39
   ATP + L-Homoserine => ADP + H+ + O-Phospho-L-homoserine  (cytosol)
   Genes: thrB

12. Threonine synthase, EC 4.2.3.1
   H2O + O-Phospho-L-homoserine => Phosphate + L-Threonine  (cytosol)
   Genes: thrC

13. Threonine aldolase, EC 4.1.2.5, 4.1.2.48
   L-Threonine => Acetaldehyde + Glycine  (cytosol)
   Genes: glyA or ltaE

14. Phospho-L-threonine phosphatase (periplasmic), EC 3.1.3
   H2O + L-Threonine O-3-phosphate => Phosphate + L-Threonine  (periplasm)
   Genes: aphA

15. Succinyl-diaminopimelate desuccinylase, EC 3.5.1.18
   H2O + N-Succinyl-LL-2,6-diaminoheptanedioate => LL-2,6-Diaminoheptanedioate + Succinate  (cytosol)
   Genes: dapE

16. Diaminopimelate epimerase, EC 5.1.1.7
   LL-2,6-Diaminoheptanedioate <=> Meso-2,6-Diaminoheptanedioate  (cytosol)
   Genes: dapF

17. Diaminopimelate decarboxylase, EC 4.1.1.20
   Meso-2,6-Diaminoheptanedioate + H+ => CO2 + L-Lysine  (cytosol)
   Genes: lysA

18. Lysine decarboxylase, EC 4.1.1.18
   H+ + L-Lysine => 1,5-Diaminopentane + CO2  (cytosol)
   Genes: ldcC

19. L-allo-Threonine Aldolase
   L-Allo-threonine => Acetaldehyde + Glycine  (cytosol)
   Genes: glyA or ltaE

Subsystem: Threonine and Lysine Metabolism